Albinism with hemorrhagic diathesis and pigmented reticuloendothelial cells
Organism: Homo sapiens
Source: DisGeNet, disease

Members (3):
FLI1, HPS1, RUNX1